Target: AFG2B
Organism: Homo sapiens
Identifier: Q9BVQ7
Protein name: ATPase family gene 2 protein homolog B

Regulation collected from pathway and interaction resources:
- Binding partners, no direction known: AFG2A [HINT, IntAct; PMID 33961781, 38554706]

Intercellular roles and location: intracellular